Pathway: tRNA-queuosine biosynthesis
Organism: Brucella abortus (strain 2308)

Class: tRNA modification

Member: S-adenosylmethionine:tRNA ribosyltransferase-isomerase, gene queA (BAB1_1116), UniProt Q2YPY7, EC 2.4.99.17
  7-aminomethyl-7-carbaguanosine(34) in tRNA + S-adenosyl-L-methionine = epoxyqueuosine(34) in tRNA + adenine + L-methionine + 2 H(+) [RHEA:32155]
  Location: Cytoplasm
  Evidence for the pathway: by sequence model
Member: NADPH-dependent 7-cyano-7-deazaguanine reductase, gene queF (BAB1_1206), UniProt Q2YRW5, EC 1.7.1.13
  7-aminomethyl-7-carbaguanine + 2 NADP(+) = 7-cyano-7-carbaguanine + 2 NADPH + 3 H(+) [RHEA:13409]
  Location: Cytoplasm
  Evidence for the pathway: by sequence model
